Lipogenesis, sphingolipid, and PA synthesis pathways
Activation of Sphingolipid Pathway in the Livers of Lipodystrophic Agpat2−/− Mice. Shireesha Sankella, et al. J Endocr Soc. 2017 Jul 1;1(7):980-993. PMC5686665, F1

Lipogenesis, sphingolipid, and PA synthesis pathways. Glucose is the main intracellular substrate for the generation of fatty acids (FA). In the livers of Agpat2−/− mice, there is an increase of de novo lipogenesis []. Shown are some of the key steps involved in the conversion of glucose to FAs (reviewed in []). The fate of FAs most likely depends on their intracellular concentrations and could enter different pathway(s), including glycerophospholipid synthesis or the sphingolipid synthesis pathway. In sphingolipid synthesis, first palmitoyl Co-A condenses with the amino acid serine to generate 3-ketosphingosine, which is then reduced to form sphinganine. In the next two sequential steps, ceramide synthase converts sphinganine to dihydroceramide, followed by its conversion by desaturase to ceramide. Further modifications of ceramide are also depicted. In glycerophospholipid synthesis, glycerol-3-phosphate is acylated to produce LPA and an additional acylation to generate PA. The enzymes of these pathway are as follows: Sptlc, serine palmitoyltransferase; Kdsr, 3-ketosphingosine reductase; Sphk, sphingosine kinase (note Sphk has much broader substrate specificity phosphorylating both sphinganine and sphingosine); CerS, ceramide synthase; Degs, dihydroceramide desaturase; Sgms, sphingomyelin synthase; Cerk, ceramide kinase; Ugcg, UDP-glucose ceramide hexosyltransferase or hexosylceramide synthase; B4galt, UDP-Gal:betaGlcNAc β1,4-galactosyltransferase or lactosylceramide synthase. Most of the enzymes for this pathway have multiple isoforms; for example, CerS has six known isoforms. Key enzymes for de novo lipogenesis: Gkrp, glucokinase regulatory protein; Acyl, ATP citrate lyase; Fasn, fatty acid synthase; Acs, Acyl-coenzyme A synthetase; TCA cycle, tricarboxylic acid cycle. Key enzymes for glycerophospholipid synthesis: Gpat, glycerol-3-phosphate acyltransferase; Agpat, 1-acylglycerol-3-phosphate O-acyltransferase. Those metabolites shown in orange and those enzymes shown in blue were measured in this study.

Candidate Homo sapiens genes, from OCR of the figure and alias matching: ACLY, FASN, KDSR, CERK, UGCG
